lead nitrate
Pelophylax ridibundus, Comparative Toxicogenomics Database, MeSH C017461

Lead nitrate results in increased expression of protein:
- CTH, MPST, TST (PMID 22525307)

Effects on cell and tissue processes:
- lead nitrate results in increased positive regulation of cysteine metabolic process, in Kidney (PMID 22525307)
- lead nitrate results in increased positive regulation of glutathione biosynthetic process, in Kidney (PMID 22525307)
